Ndc1 (MGI:MGI:1920037)
GO-CAM causal activity model. Organism: Mus musculus.

Annotated activities:
- Ndc1 acts causally upstream of or within spermatogenesis [mutant phenotype: PMID 24045954]
- Ndc1 acts causally upstream of or within homologous chromosome pairing at meiosis (occurs in spermatocyte) [mutant phenotype: PMID 24045954]
Other statements:
- Ndc1 (located in cytoplasm (part of spermatocyte)) [direct assay: PMID 24045954]
- Ndc1 (part of nuclear pore (part of spermatocyte)) [direct assay: PMID 24045954]